Pathway figure: TLR and NOD receptor-mediated immune response
Paper: Exploring Immune Redox Modulation in Bacterial Infections: Insights into Thioredoxin-Mediated Interactions and Implications for Understanding Host–Pathogen Dynamics. Omer M. A. Dagah, et al. Antioxidants (Basel). 2024 May;13(5). PMC11117976, F1
Candidate Homo sapiens genes, from OCR of the figure and alias matching: NOD1, NOD2, TRAF6, TXNIP, RIPK2, MROS, TAB1, NLRP3

Caption: Overview of TLR and NOD receptor-mediated immune response. Step 1: Pathogen Detection: TLRs identify extracellular/endosomal PAMPs and DAMPs, such as lipopolysaccharides and heat shock proteins. NOD-1 and NOD-2 detect intracellular peptidoglycan fragments. Step 2: Signal Transduction: TLRs activate signaling leading to kinase activation (IRAKs, TRAF-6). NOD receptors directly activate RIPK-2 kinase. Step 3: Activation of Signaling Complexes, ROS Production, and Response Amplification: 3.1. Activation of Signaling Complexes: both receptor types stimulate the TAK-1/TAB complex, which then activates the IKK complex essential for NF-κB pathway initiation. 3.2. Activation of NOX: Triggered by NOD-2 signaling or TLRs, NOX generates reactive oxygen species (ROS). This directly activates the IKK complex. 3.3. Role of TRAF-6 and NOD-2: TRAF-6 and NOD-2 can enhance the production of mitochondrial ROS (mROS), which further activates the IKK complex. 3.4. Dissociation of Trx from TXNIP: the increase in ROS causes Trx to dissociate from TXNIP. 3.5. Activation of the IKK Complex: each of these steps synergistically contributes to the activation of the IKK complex, central to regulating inflammatory responses and immune function. Step 4: NF-κB-Mediated Transcription and MAPK Activation: 4.1. NF-κB-Mediated Transcription: IKK complex phosphorylates IκB, allowing NF-κB to enter the nucleus and upregulate inflammatory genes, including cytokines and chemokines. 4.2. MAPK Activation: ROS and mROS contribute to the activation of the MAPK pathway. Step 5: Inflammatory Response and Immune Activation: NF-κB facilitates the assembly of the NLRP-3 inflammasome, which promotes the production of cytokines and chemokines. Concurrently, the activation of the MAPK pathway leads to the release of cytokines and interferons (IFN), thereby driving the recruitment of immune cells such as macrophages and neutrophils. This cascade enhances inflammation and pathogen neutralization through phagocytosis and the subsequent production of ROS/RNS. (PAMPs: pathogen-associated molecular patterns; PRRs: pattern recognition receptors; TLRs: toll-like receptors; NLRs: nucleotide-binding oligomerization domain-like receptors; DAMPs: damage-associated molecular patterns; IRAK: IL-1 receptor-associated kinase; TRAF-6: TNF receptor-associated factor 6; TAK-1: TGF-beta-activated kinase 1; TAB: TAK1-binding protein; IKK: IκB kinase; IκB: inhibitor kappa B; NF-κB: nuclear factor kappa-light-chain-enhancer of activated B cells; mROS: mitochondrial reactive oxygen species; NOD-1/2: nucleotide-binding oligomerization domain 1/2; RIPK-2: receptor-interacting protein kinase 2; NLRP-3: NLR family pyrin domain containing 3; IL-1β: interleukin-1 beta; NOX: NADPH oxidase; ROS: reactive oxygen species; MAPK: mitogen-activated protein kinase; Trx: thioredoxin; TXNIP: thioredoxin-interacting protein; TNF-α: tumor necrosis factor-alpha; ILs: interleukins; IFNs: interferons)
